Regulated operon: spoVG
Organism: Bacillus subtilis 168
Source: DBTBS 4.1

Genes
Genes Synonyms Direction Genome position Function COG ID
spoVG 0.4 kb gene + 55866..56159 COG2088M

Operon evidence: Northern blotting (0.4 kb transcript)
Reference: Segall J & Losick R (1977), BSORF

Promoters

Binding factor Regulation Location Absolute position Binding seq.(cis-element) Experimental evidence
AbrB Negative -75:-6 55755..55824 TAACTATATCCTATTTTTTCAAAAAATATTTTAAAAACGAGCAGGATTTCAGAAAAAATCGTGGAATTGA Zuber P & Losick R (1983): DB DP RG
Zuber P & Losick R (1987): DB RG RO
Zuber P, et al. (1988): Genetics and biotechnology of Bacilli, vol.2 pp.123-127: DB RG
Furbass R, et al. (1991): GS FT
SigH Promoter -44:+3 55787..55833 AAAAACGAGCAGGATTTCAGAAAAAATCGTGGAATTGATACACTAAT Segall J & Losick R (1977): NB DB
Haldenwang WG & Losick R (1979): RO, RNAP purification
Haldenwang WG & Losick R (1980): In vitro transcription, RNA polymerase-DNA binding assay
Haldenwang WG, et al. (1981): In vitro transcription, RNAP purification
Moran CP, et al. (1981): S1 RO DP dinucleotide-primed transcription
Banner CD, et al. (1983): DP RO
Johnson WC, et al. (1983): RO, RNAP purification
Zuber P & Losick R (1983): S1 RG
Carter HL, et al. (1986): RO, RNAP purification
Lampe M, et al. (1986): RNA Polymerase and the regulation of transcription, pp. 177-183: DB RG
Lampe M, et al. (1986): DB RG
Dubnau E, et al. (1988): immunoblot, Western blot
Zuber P., et al. (1989): SDM RG
Eymann C, et al. (2001): DB NB

Terminator

Terminator sequence Absolute position Position from stop codon Free energy [kcal/mol] Downstream of
AGCAAGGACTGCTGAAAGGGCTGACATAAGCCTTTTGCCGGCGGTCCTTTTTTAATTCTGAT
     >>>>>>>>>>>>>>>>>      <<<<<<<<<<<<<<<<<<<
56178..56219
19..60
-28.1
spoVG
